Masoprocol
Homo sapiens, Comparative Toxicogenomics Database, MeSH D009637

Masoprocol results in decreased activity of protein:
- DIO1, DIO2, DIO3 (PMID 30561685)
- ALK (PMID 19503098)
- ALOX12 (PMID 17027136)
- ALOX5 (PMID 10698703)
- FPR1 (PMID 17520823)
- IGF1R (PMID 18491370)

Masoprocol results in increased expression of protein:
- BAX, MYC, TP53 (PMID 15034932)
- CASP8, FAS, TNFRSF10B (PMID 17645780)
- CDH1 (PMID 18418215)
- CDKN2A (PMID 18164318)

Masoprocol results in decreased phosphorylation of protein:
- AKT1, MAPK1, MAPK3, STAT3 (PMID 19503098)
- RB1 (PMID 18164318)

Masoprocol results in increased expression of mRNA:
- CDH1 (PMID 18418215)
- CDKN2A (PMID 18164318)
- HSD11B2 (PMID 18032417)
- TNFRSF10B (PMID 17645780)

Masoprocol results in increased activity of protein:
- CASP3 (PMID 11470254)
- CASP9 (PMID 15034932)
- HSD11B2 (PMID 10377029)

Masoprocol results in decreased methylation of promoter:
- CDH1 (PMID 18418215)
- CDKN2A (PMID 18164318)

Masoprocol results in decreased susceptibility to protein:
- IL1B, TNF (PMID 21211511)

Masoprocol results in increased cleavage of protein:
- CASP3 (PMID 18645000)

Masoprocol results in decreased expression of protein:
- CCND1 (PMID 11953870)

Masoprocol results in decreased expression of mRNA:
- JUN (PMID 15034932)

Masoprocol binds to protein:
- SHBG (PMID 25349334)

Interactions in context:
- Masoprocol affects the phosphorylation of and affects the activity of ALK protein mutant form (PMID 19503098)
- Masoprocol inhibits the reaction [ALOX12 protein results in increased chemical synthesis of 12-Hydroxy-5,8,10,14-eicosatetraenoic Acid] (PMID 17027136)
- [Masoprocol results in decreased activity of ALOX15 protein] which results in increased abundance of 13-hydroxy-9,11-octadecadienoic acid (PMID 15574791)
- ALOX5 protein affects the susceptibility to Masoprocol (PMID 19503098)
- Masoprocol inhibits the reaction [ALOX5 protein promotes the reaction [lysophosphatidic acid results in increased abundance of Hydrogen Peroxide]] (PMID 10698703)
- [Masoprocol results in decreased activity of ALOX5 protein] which results in decreased chemical synthesis of Leukotriene B4 (PMID 2849922)
- [Masoprocol results in decreased activity of ALOX5 protein] which results in increased abundance of 15-hydroxy-5,8,11,13-eicosatetraenoic acid (PMID 2849922)
- MYC affects the reaction [Masoprocol results in increased expression of BAX protein] (PMID 15034932)
- [Masoprocol co-treated with TNFSF10 protein] results in increased cleavage of and results in increased activity of BID protein (PMID 17645780)
- [Masoprocol co-treated with TNFSF10 protein] results in increased cleavage of and results in increased activity of CASP10 protein (PMID 17645780)
- [Masoprocol co-treated with TNFSF10 protein] results in increased cleavage of and results in increased activity of CASP3 protein (PMID 17645780)
- [Masoprocol co-treated with TNFSF10 protein] results in increased cleavage of and results in increased activity of CASP8 protein (PMID 17645780)
- Masoprocol inhibits the reaction [FN1 protein modified form results in increased expression of CHUK protein modified form] (PMID 17395008)
- Masoprocol inhibits the reaction [IGF1 protein results in increased phosphorylation of ERBB2 protein] (PMID 18645000)
- Masoprocol binds to and results in increased activity of ESR1 protein (PMID 19063592)
- Masoprocol inhibits the reaction [FN1 protein modified form results in increased expression of and results in increased secretion of MMP13 protein] (PMID 17395008)
- Masoprocol inhibits the reaction [FN1 protein modified form results in increased expression of MAPK8 protein modified form] (PMID 17395008)
- Masoprocol inhibits the reaction [FN1 protein modified form results in increased expression of MAPK9 protein modified form] (PMID 17395008)
- Masoprocol inhibits the reaction [FN1 protein modified form results in increased expression of NFKBIA protein modified form] (PMID 17395008)
- Masoprocol inhibits the reaction [FN1 protein modified form results in increased expression of RELA protein modified form] (PMID 17395008)
- Masoprocol inhibits the reaction [FN1 protein modified form results in increased phosphorylation of MAPK1 protein] (PMID 17395008)
- Masoprocol inhibits the reaction [FN1 protein modified form results in increased phosphorylation of MAPK3 protein] (PMID 17395008)
- 12-Hydroxy-5,8,10,14-eicosatetraenoic Acid inhibits the reaction [Masoprocol results in increased activity of HSD11B2 protein] (PMID 18032417)
- 12-Hydroxy-5,8,10,14-eicosatetraenoic Acid inhibits the reaction [Masoprocol results in increased expression of HSD11B2 mRNA] (PMID 18032417)
- Leukotriene B4 inhibits the reaction [Masoprocol results in increased activity of HSD11B2 protein] (PMID 18032417)
- [Masoprocol co-treated with 12-Hydroxy-5,8,10,14-eicosatetraenoic Acid] results in decreased expression of HSD11B2 protein (PMID 18032417)
- [Masoprocol co-treated with Leukotriene B4] results in decreased expression of HSD11B2 protein (PMID 18032417)
- Masoprocol inhibits the reaction [Progesterone results in decreased activity of HSD11B2 protein] (PMID 18032417)
- Masoprocol promotes the reaction [Mifepristone results in increased activity of HSD11B2 protein] (PMID 18032417)
- Masoprocol inhibits the reaction [IGF1 protein promotes the reaction [IGF1R protein results in increased phosphorylation of and results in increased activity of IGF1R protein]] (PMID 18491370)
- Masoprocol inhibits the reaction [IGF1 protein results in increased phosphorylation of IGF1R protein] (PMID 18645000)
- Masoprocol inhibits the reaction [Dihydrotestosterone results in increased expression of IGF1R mRNA] (PMID 18491370)
- Masoprocol inhibits the reaction [Dihydrotestosterone results in increased expression of IGF1R protein] (PMID 18491370)
- Masoprocol inhibits the reaction [Eicosapentaenoic Acid inhibits the reaction [IL1B protein results in increased expression of PTGS2 protein]] (PMID 12573452)
- Masoprocol inhibits the reaction [IL1B protein results in increased expression of MMP13 mRNA] (PMID 21211511)
- Masoprocol inhibits the reaction [IL1B protein results in increased expression of MMP13 protein] (PMID 21211511)
- Masoprocol inhibits the reaction [IYD protein results in increased metabolism of Monoiodotyrosine] (PMID 33352258)
- Masoprocol inhibits the reaction [TNF protein results in increased expression of MMP13 mRNA] (PMID 21211511)
- Masoprocol inhibits the reaction [TNF protein results in increased expression of MMP13 protein] (PMID 21211511)
- MYC affects the reaction [Masoprocol results in increased expression of MYC protein] (PMID 15034932)
- MYC affects the reaction [Masoprocol results in increased expression of TP53 protein] (PMID 15034932)
- Masoprocol inhibits the reaction [Ritonavir results in decreased expression of NOS3 mRNA] (PMID 22037733)
- Masoprocol inhibits the reaction [Lipopolysaccharides results in increased expression of PTGS2 protein] (PMID 7575673)
- Masoprocol inhibits the reaction [Arachidonic Acid results in increased expression of SOD2 mRNA] (PMID 12031898)
- Masoprocol inhibits the reaction [Arachidonic Acid results in increased expression of SOD2 protein] (PMID 12031898)
- Masoprocol inhibits the reaction [TNF protein results in increased expression of SOD2 mRNA] (PMID 8760145)
- UGT1A1 protein results in increased glucuronidation of Masoprocol (PMID 14557274)
- UGT1A10 protein results in increased glucuronidation of Masoprocol (PMID 14557274)
- UGT1A7 protein results in increased glucuronidation of Masoprocol (PMID 14557274)
- UGT1A8 protein results in increased glucuronidation of Masoprocol (PMID 14557274)
- UGT1A9 protein results in increased glucuronidation of Masoprocol (PMID 14557274)
- Masoprocol inhibits the reaction [N-Formylmethionine Leucyl-Phenylalanine results in increased expression of VEGFA mRNA] (PMID 17520823)
- Masoprocol inhibits the reaction [N-Formylmethionine Leucyl-Phenylalanine results in increased secretion of VEGFA protein] (PMID 17520823)

Effects on cell and tissue processes:
- Masoprocol results in increased apoptotic DNA fragmentation, in Breast, Cell Line, Tumor (PMID 18645000)
- Masoprocol promotes the reaction [TNF protein results in increased apoptotic process], in HL-60 Cells (PMID 11470254)
- Masoprocol results in increased apoptotic process, in HL-60 Cells (PMID 11470254, 15034932)
- Masoprocol results in increased apoptotic process, in Pancreas, Cell Line, Tumor (PMID 11953870)
- Masoprocol results in increased apoptotic process, in Cervix Uteri, Cell Line, Tumor (PMID 11953870)
- Masoprocol results in increased apoptotic process, in Breast, Cell Line, Tumor (PMID 18645000)
- MYC affects the reaction [Masoprocol results in increased apoptotic process], in HL-60 Cells (PMID 15034932)
- Masoprocol inhibits the reaction [Thapsigargin results in increased calcium-mediated signaling], in Prostate, Cell Line, Tumor (PMID 15350831)
- Masoprocol results in increased calcium-mediated signaling, in Prostate, Cell Line, Tumor (PMID 15350831)
- Thapsigargin inhibits the reaction [Masoprocol results in increased calcium-mediated signaling], in Prostate, Cell Line, Tumor (PMID 15350831)
- Masoprocol results in decreased cell cycle, in Breast, Cell Line, Tumor (PMID 18164318)
- Masoprocol results in decreased cell cycle, in Intestine, Large, Cell Line, Tumor (PMID 18164318)
- Masoprocol promotes the reaction [Arachidonic Acid promotes the reaction [Diclofenac results in increased cell death]], in Cell Line, Tumor (PMID 15492235)
- Masoprocol analog results in decreased cell population proliferation, in Lung, Cell Line, Tumor (PMID 12375879)
- Masoprocol results in decreased cell population proliferation, in Pancreas, Cell Line, Tumor (PMID 11953870)
- Masoprocol results in decreased cell population proliferation, in Cervix Uteri, Cell Line, Tumor (PMID 11953870)
- Masoprocol results in decreased cell population proliferation, in HL-60 Cells (PMID 15034932)
- Masoprocol results in decreased cell population proliferation, in Breast, Cell Line, Tumor (PMID 18164318, 18645000)
- Masoprocol results in decreased cell population proliferation, in Intestine, Large, Cell Line, Tumor (PMID 18164318)
- Masoprocol results in decreased cell population proliferation, in Prostate, Cell Line, Tumor (PMID 15350831)
- Masoprocol results in decreased cellular metabolic process, in Stomach, Cell Line, Tumor (PMID 22308955)
- Masoprocol results in decreased cellular senescence, in Breast, Cell Line, Tumor (PMID 18164318)
- Masoprocol affects channel activity, in Stomach, Cell Line, Tumor (PMID 22308955)
- Masoprocol results in decreased DNA methylation, in Breast, Cell Line, Tumor (PMID 18164318)
- Masoprocol results in decreased DNA methylation, in Intestine, Large, Cell Line, Tumor (PMID 18164318)
- Masoprocol results in decreased histamine secretion mediated by immunoglobulin, in Leukocytes, Cells, Cultured (PMID 6199312)
- arachidonic acid 5-hydroperoxide inhibits the reaction [Masoprocol results in decreased natural killer cell mediated cytotoxicity], in Lymphocytes (PMID 3081633)
- Masoprocol results in decreased natural killer cell mediated cytotoxicity, in Lymphocytes (PMID 3081633)
- Masoprocol results in decreased positive regulation of natural killer cell mediated cytotoxicity, in Killer Cells, Natural, Cells, Cultured (PMID 6694728)
- Masoprocol inhibits the reaction [FN1 protein modified form results in increased positive regulation of p38MAPK cascade], in Ankle Joint, Cartilage, Chondrocytes, Cells, Cultured (PMID 17395008)
- Masoprocol inhibits the reaction [[Guanosine 5'-O-(3-Thiotriphosphate) co-treated with Tetradecanoylphorbol Acetate] results in increased positive regulation of phospholipase A2 activity], in Blood Platelets (PMID 8928743)
- Masoprocol inhibits the reaction [[[Guanosine 5'-O-(3-Thiotriphosphate) co-treated with Tetradecanoylphorbol Acetate] results in increased positive regulation of phospholipase A2 activity] which results in increased abundance of Arachidonic Acid], in Blood Platelets (PMID 8928743)
- Masoprocol results in decreased protein transport, in Hep G2 Cells (PMID 9446623)
- Masoprocol affects regulation of mitochondrial membrane potential, in HL-60 Cells (PMID 11470254)
- Masoprocol inhibits the reaction [Sevoflurane results in increased vasodilation], in Arteries (PMID 18635485)
